Receptor: RIPK1
Organism: Homo sapiens
Protein name: Receptor-interacting serine/threonine-protein kinase 1

Ligands in cell-cell communication lists:
- CD14 (Monocyte differentiation antigen CD14): listed by CellTalkDB, LIANA consensus, LRdb, OmniPath ligrecextra; PMID 32196115
- TNF (Tumor necrosis factor): listed by CellPhoneDB (via LIANA), CellTalkDB, LRdb, OmniPath ligrecextra; PMID 32196115, 32103204, 33469115, 12887920, 28506461, 22099304, 23104095, 23955153, 28842570, 21620750, 22028622, 25911380, 17145710, 30988283
- LTA (Lymphotoxin-alpha): listed by CellPhoneDB (via LIANA), CellTalkDB, LIANA consensus; PMID 32103204
- TNFSF10 (Tumor necrosis factor ligand superfamily member 10): listed by CellPhoneDB (via LIANA), CellTalkDB, LIANA consensus; PMID 32103204
- RPS27A (Ubiquitin-ribosomal protein eS31 fusion protein): listed by LRdb, OmniPath ligrecextra; PMID 20577214
- UBA52 (Ubiquitin-ribosomal protein eL40 fusion protein): listed by LRdb, OmniPath ligrecextra; PMID 20577214
- UBB (Polyubiquitin-B): listed by LRdb, OmniPath ligrecextra; PMID 20577214
- UBC (Polyubiquitin-C): listed by LRdb, OmniPath ligrecextra; PMID 20577214, 22179575, 21113135, 25423073